(2E,6E)-farnesyl-diphosphate diphosphate-lyase [(+)-5-epiaristolochene-forming]
KEGG reaction R09574

Equation
trans,trans-Farnesyl diphosphate <=> 5-Epiaristolochene + Diphosphate

Compounds
* Diphosphate (C00013, H4P2O7)
* trans,trans-Farnesyl diphosphate (C00448, C15H28O7P2)
* 5-Epiaristolochene (C19708, C15H24)

Substrate-product pairs
* trans,trans-Farnesyl diphosphate / 5-Epiaristolochene (RC00691)

Pathways
* Sesquiterpenoid and triterpenoid biosynthesis (map00909)

Enzymes
* 5-epiaristolochene synthase (EC 4.2.3.61)

Orthologs
* 5-epiaristolochene/(+)-2-epi-prezizaene/(-)-alpha-cedrene synthase (EAS, K15804)
